Organism: Homo sapiens

Subunits
RAC-alpha serine/threonine-protein kinase (AKT1, UniProt P31749), EC 2.7.11.1. AKT1 is one of 3 closely related serine/threonine-protein kinases (AKT1, AKT2 and AKT3) called the AKT kinase, and which regulate many processes including metabolism, proliferation, cell survival, growth and angiogenesis. This is mediated through serine and/or threonine phosphorylation of a range of downstream substrates. Over 100 substrate candidates have been reported so far, but for most of them, no isoform specificity has been reported. AKT is responsible of the regulation of glucose uptake by mediating insulin-induced translocation of the SLC2A4/GLUT4 glucose transporter to the cell surface. Phosphorylation of PTPN1 at 'Ser-50' negatively modulates its phosphatase activity preventing dephosphorylation of the insulin receptor and the attenuation of insulin signaling. Phosphorylation of TBC1D4 triggers the binding of this effector to inhibitory 14-3-3 proteins, which is required for insulin-stimulated glucose transport. AKT regulates also the storage of glucose in the form of glycogen by phosphorylating GSK3A at 'Ser-21' and GSK3B at 'Ser-9', resulting in inhibition of its kinase activity. Phosphorylation of GSK3 isoforms by AKT is also thought to be one mechanism by which cell proliferation is driven. AKT regulates also cell survival via the phosphorylation of MAP3K5 (apoptosis signal-related kinase). Phosphorylation of 'Ser-83' decreases MAP3K5 kinase activity stimulated by oxidative stress and thereby prevents apoptosis. AKT mediates insulin-stimulated protein synthesis by phosphorylating TSC2 at 'Ser-939' and 'Thr-1462', thereby activating mTORC1 signaling and leading to both phosphorylation of 4E-BP1 and in activation of RPS6KB1. AKT is involved in the phosphorylation of members of the FOXO factors (Forkhead family of transcription factors), leading to binding of 14-3-3 proteins and cytoplasmic localization. In particular, FOXO1 is phosphorylated at 'Thr-24', 'Ser-256' and 'Ser-319'. FOXO3 and FOXO4 are phosphorylated on equivalent sites. AKT has an important role in the regulation of NF-kappa-B-dependent gene transcription and positively regulates the activity of CREB1 (cyclic AMP (cAMP)-response element binding protein). The phosphorylation of CREB1 induces the binding of accessory proteins that are necessary for the transcription of pro-survival genes such as BCL2 and MCL1. AKT phosphorylates 'Ser-454' on ATP citrate lyase (ACLY), thereby potentially regulating ACLY activity and fatty acid synthesis. Activates the 3B isoform of cyclic nucleotide phosphodiesterase (PDE3B) via phosphorylation of 'Ser-273', resulting in reduced cyclic AMP levels and inhibition of lipolysis. Phosphorylates PIKFYVE on 'Ser-318', which results in increased PI(3)P-5 activity. The Rho GTPase-activating protein DLC1 is another substrate and its phosphorylation is implicated in the regulation cell proliferation and cell growth. AKT plays a role as key modulator of the AKT-mTOR signaling pathway controlling the tempo of the process of newborn neurons integration during adult neurogenesis, including correct neuron positioning, dendritic development and synapse formation. Signals downstream of phosphatidylinositol 3-kinase (PI(3)K) to mediate the effects of various growth factors such as platelet-derived growth factor (PDGF), epidermal growth factor (EGF), insulin and insulin-like growth factor I (IGF-I). AKT mediates the antiapoptotic effects of IGF-I. Essential for the SPATA13-mediated regulation of cell migration and adhesion assembly and disassembly. May be involved in the regulation of the placental development. Phosphorylates STK4/MST1 at 'Thr-120' and 'Thr-387' leading to inhibition of its: kinase activity, nuclear translocation, autophosphorylation and ability to phosphorylate FOXO3. Phosphorylates STK3/MST2 at 'Thr-117' and 'Thr-384' leading to inhibition of its: cleavage, kinase activity, autophosphorylation at Thr-180, binding to RASSF1 and nuclear translocation. Phosphorylates SRPK2 and enhances its kinase activity towards SRSF2 and ACIN1 and promotes its nuclear translocation. Phosphorylates RAF1 at 'Ser-259' and negatively regulates its activity. Phosphorylation of BAD stimulates its pro-apoptotic activity. Phosphorylates KAT6A at 'Thr-369' and this phosphorylation inhibits the interaction of KAT6A with PML and negatively regulates its acetylation activity towards p53/TP53.
T-cell leukemia/lymphoma protein 1A (TCL1A, UniProt P56279). Enhances the phosphorylation and activation of AKT1, AKT2 and AKT3. Promotes nuclear translocation of AKT1. Enhances cell proliferation, stabilizes mitochondrial membrane potential and promotes cell survival.

Enzyme or complex: TCL1(trimer)-AKT1 complex